Citrulline
Homo sapiens, Comparative Toxicogenomics Database, MeSH D002956

Citrulline results in increased expression of mRNA:
- AFP, C3, CASP1, CDH2, CFHR4, CRISPLD1, CXCL10, DACT2, F13B, GBP3, GPR87, GRIN2C, ITIH2, KCNV1, KRT6A, LCE1B, RAB3C, SESN3, SPANXN3, SPINK6, TIMP3, VIM (PMID 38770826)

Citrulline results in decreased expression of mRNA:
- ANKRD9, CDH1, CDH23, EDN2, FBLN7, FGFBP1, GAS1, GRAP, H1-3, H1-4, H2BC3, H4C2, H4C7, MACROD1, MEOX1, PRDM2, PRKN, RNF112, SHISA3, SLC2A4 (PMID 38770826)

Citrulline results in increased expression of protein:
- CDH2, IL6, VIM (PMID 38770826)

Citrulline results in decreased expression of protein:
- CDH1 (PMID 38770826)

Citrulline results in increased phosphorylation of protein:
- STAT3 (PMID 38770826)

Interactions in context:
- RAB3C protein affects the reaction [Citrulline results in decreased expression of CDH1 mRNA] (PMID 38770826)
- RAB3C protein affects the reaction [Citrulline results in decreased expression of CDH1 protein] (PMID 38770826)
- RAB3C protein affects the reaction [Citrulline results in increased expression of CDH2 mRNA] (PMID 38770826)
- RAB3C protein affects the reaction [Citrulline results in increased expression of CDH2 protein] (PMID 38770826)
- RAB3C protein affects the reaction [Citrulline results in increased expression of IL6 protein] (PMID 38770826)
- RAB3C protein affects the reaction [Citrulline results in increased expression of VIM mRNA] (PMID 38770826)
- RAB3C protein affects the reaction [Citrulline results in increased expression of VIM protein] (PMID 38770826)
- RAB3C protein affects the reaction [Citrulline results in increased phosphorylation of STAT3 protein] (PMID 38770826)

Effects on cell and tissue processes:
- [Ribavirin affects amino acid metabolic process] which results in increased abundance of Citrulline, in Lung, Cell Line, Tumor (PMID 36529159)
- Citrulline affects ATP metabolic process, in A549 Cells (PMID 38770826)
- Citrulline affects ATP metabolic process, in Lung, Cell Line, Tumor (PMID 38770826)
- [Citrulline affects ATP metabolic process] which results in increased abundance of Adenosine Triphosphate, in A549 Cells (PMID 38770826)
- [Citrulline affects ATP metabolic process] which results in increased abundance of Adenosine Triphosphate, in Lung, Cell Line, Tumor (PMID 38770826)
- RAB3C protein affects the reaction [[Citrulline affects ATP metabolic process] which results in increased abundance of Adenosine Triphosphate], in A549 Cells (PMID 38770826)
- RAB3C protein affects the reaction [[Citrulline affects ATP metabolic process] which results in increased abundance of Adenosine Triphosphate], in Lung, Cell Line, Tumor (PMID 38770826)
- Citrulline results in increased cell chemotaxis, in A549 Cells (PMID 38770826)
- Citrulline results in increased cell chemotaxis, in Lung, Cell Line, Tumor (PMID 38770826)
- RAB3C protein affects the reaction [Citrulline results in increased cell chemotaxis], in A549 Cells (PMID 38770826)
- RAB3C protein affects the reaction [Citrulline results in increased cell chemotaxis], in Lung, Cell Line, Tumor (PMID 38770826)
- Citrulline results in increased cell growth, in A549 Cells (PMID 38770826)
- Citrulline results in increased cell migration, in A549 Cells (PMID 38770826)
- Citrulline results in increased cell migration, in Lung, Cell Line, Tumor (PMID 38770826)
- RAB3C protein affects the reaction [Citrulline results in increased cell migration], in A549 Cells (PMID 38770826)
- RAB3C protein affects the reaction [Citrulline results in increased cell migration], in Lung, Cell Line, Tumor (PMID 38770826)
- Citrulline results in increased cell population proliferation, in A549 Cells (PMID 38770826)
- Citrulline results in increased cell population proliferation, in Lung, Cell Line, Tumor (PMID 38770826)
- RAB3C protein affects the reaction [Citrulline results in increased cell population proliferation], in A549 Cells (PMID 38770826)
- RAB3C protein affects the reaction [Citrulline results in increased cell population proliferation], in Lung, Cell Line, Tumor (PMID 38770826)
- Citrulline results in increased cellular metabolic process, in A549 Cells (PMID 38770826)
- Citrulline results in increased cellular metabolic process, in Lung, Cell Line, Tumor (PMID 38770826)
- [[Vehicle Emissions results in increased abundance of Air Pollutants] which affects cellular metabolic process] which affects the abundance of Citrulline, in Lung (PMID 37141245)
- Citrulline results in increased glucose import, in A549 Cells (PMID 38770826)
- Citrulline results in increased glucose import, in Lung, Cell Line, Tumor (PMID 38770826)
- [Citrulline results in increased glucose import] which results in increased uptake of Glucose, in A549 Cells (PMID 38770826)
- [Citrulline results in increased glucose import] which results in increased uptake of Glucose, in Lung, Cell Line, Tumor (PMID 38770826)
- RAB3C protein affects the reaction [[Citrulline results in increased glucose import] which results in increased uptake of Glucose], in A549 Cells (PMID 38770826)
- RAB3C protein affects the reaction [[Citrulline results in increased glucose import] which results in increased uptake of Glucose], in Lung, Cell Line, Tumor (PMID 38770826)
- Citrulline results in increased glycolytic process, in A549 Cells (PMID 38770826)
- Citrulline results in increased glycolytic process, in Lung, Cell Line, Tumor (PMID 38770826)
- RAB3C protein affects the reaction [Citrulline results in increased glycolytic process], in A549 Cells (PMID 38770826)
- RAB3C protein affects the reaction [Citrulline results in increased glycolytic process], in Lung, Cell Line, Tumor (PMID 38770826)
- Citrulline affects lactate metabolic process, in A549 Cells (PMID 38770826)
- Citrulline affects lactate metabolic process, in Lung, Cell Line, Tumor (PMID 38770826)
- [Citrulline affects lactate metabolic process] which results in increased abundance of Lactic Acid, in A549 Cells (PMID 38770826)
- [Citrulline affects lactate metabolic process] which results in increased abundance of Lactic Acid, in Lung, Cell Line, Tumor (PMID 38770826)
- RAB3C protein affects the reaction [[Citrulline affects lactate metabolic process] which results in increased abundance of Lactic Acid], in A549 Cells (PMID 38770826)
- RAB3C protein affects the reaction [[Citrulline affects lactate metabolic process] which results in increased abundance of Lactic Acid], in Lung, Cell Line, Tumor (PMID 38770826)
- Citrulline results in decreased oxidative phosphorylation, in A549 Cells (PMID 38770826)
- Citrulline results in decreased oxidative phosphorylation, in Lung, Cell Line, Tumor (PMID 38770826)
- RAB3C protein affects the reaction [Citrulline results in decreased oxidative phosphorylation], in A549 Cells (PMID 38770826)
- RAB3C protein affects the reaction [Citrulline results in decreased oxidative phosphorylation], in Lung, Cell Line, Tumor (PMID 38770826)
